Organism: Arabidopsis thaliana
Source: miRTarBase

Repressed targets (1):
- CUC2, NAC (No Apical Meristem) domain transcriptional regulator superfamily protein: 5'RACE (Functional MTI (Weak)), PMID 12586064

microRNA: ath-miR164a
